Reaction: 7-O-beta-D-glucosyl-7-hydroxyflavone (MNXM10430) + UDP (MNXM1102128) + H(+) (MNXM1) = UDP-alpha-D-glucose (MNXM1364019) + 7-hydroxyflavone (MNXM15040)
Mass and charge balanced.
Compounds:
- 7-O-beta-D-glucosyl-7-hydroxyflavone (MNXM10430; metacycM:CPD-8144), C21H20O8, charge 0, SMILES O=C1C=C(C2=CC=CC=C2)OC2=C1C=CC(O[C@@H]1O[C@H](CO)[C@@H](O)[C@H](O)[C@H]1O)=C2
- UDP (MNXM1102128; chebi:58223), C9H11N2O12P2, charge -3, SMILES O=C1C=CN([C@@H]2O[C@H](COP(=O)([O-])OP(=O)([O-])[O-])[C@@H](O)[C@H]2O)C(=O)N1
- H(+) (MNXM1; mnx:PROTON), H, charge 1, SMILES [H+]
- UDP-alpha-D-glucose (MNXM1364019; chebi:58885), C15H22N2O17P2, charge -2, SMILES O=C1C=CN([C@@H]2O[C@H](COP(=O)([O-])OP(=O)([O-])O[C@H]3O[C@H](CO)[C@@H](O)[C@H](O)[C@H]3O)[C@@H](O)[C@H]2O)C(=O)N1
- 7-hydroxyflavone (MNXM15040; chebi:2268), C15H10O3, charge 0, SMILES O=C1C=C(C2=CC=CC=C2)OC2=C1C=CC(O)=C2

The same reaction in each source database:
- MetaCyc: UDP-alpha-D-glucose + 7-hydroxyflavone => 7-O-beta-D-glucosyl-7-hydroxyflavone + UDP + H+
- ModelSEED: H+ + 7-Hydroxyflavone + UDP-GLUCOSE = UDP + 7-O-beta-D-glucosyl-7-hydroxyflavone
- ModelSEED: UDP-glucose + H+ + 7-Hydroxyflavone = UDP + 7-O-beta-D-glucosyl-7-hydroxyflavone

Names: RXN-8355.c; RXN-8355.c.metaexp.CPD-12575
EC numbers: 2.4.1; 2.4.1.-
Source identifiers: MetaCyc RXN-8355, ModelSEED rxn24849, ModelSEED rxn37354
MetaNetX MNXR144080
